iECSP_1301: Extracellular exchange
Organism: Escherichia coli O157:H7 str. TW14359
384 reactions.

Boundary reactions, extracellular space, leaves the system: Silver; Agmatine; 2-Oxoglutarate; N-Acetyl-D-glucosamine; N-Acetyl-D-galactosamine 1-phosphate; Beta-Alanine; D-Alanine; L-Alanine; N-Acetyl-D-glucosamine 1-phosphate; N-Acetyl-D-mannosamine; N-Acetylmuramate; N-Acetylneuraminate; 4-Amino-4-deoxy-L-arabinose modified core oligosaccharide lipid A; O-Acetyl-L-serine; Adenine; Adenosine; Adenosylcobalamin; D-Alanyl-D-alanine; D-Allose; Allantoin; AMP; N-Acetyl-D-glucosamine(anhydrous)N-Acetylmuramic acid; L-Arabinose; Arbutin; Aerobactin minus Fe3; Generic ferrioxamine-Fe-III; Ferroxamine minus Fe(3); Aerobactin; L-Arginine; L-Ascorbate; L-Asparagine; Arsenite; L-Aspartate; Biotin; Butyrate (n-C4:0); Butanesulfonate; Cobinamide; Formate; D-Fructose; Fructoselysine; D-Fructuronate; L-Fucose; Fumarate; Fusidic acid; D-Glucose 1-phosphate; Sn-Glycero-3-phosphocholine; Sn-Glycero-3-phosphoethanolamine; Glycerophosphoglycerol; Sn-Glycero-3-phospho-1-inositol; Glycerophosphoserine; D-Glucose 6-phosphate; D-Galactose; Beta D-Galactose; Cadmium; Cys Gly; Choline; N,N'-diacetylchitobiose; Citrate; Chloramphenicol; CMP; Alpha-D-Galactose 1-phosphate; D-Galactarate; D-Galactonate; L-Galactonate; Galactitol; D-Galacturonate; D-Glucosamine; D-Glucosamine 6-phosphate; Gamma-butyrobetaine; GDP; D-Gluconate; D-Glucarate; D-Glucuronate; D-Glucuronate 1-phosphate; L-Glutamine; L-Glutamate; Glycine; D-Glyceraldehyde; Core oligosaccharide lipid A; Core oligosaccharide lipid A diphosphate; Coprogen; Coprogen unloaded (no Fe(III)); L-Carnitine; D-Carnitine; Cytosine; Cu+; Hydrogen cyanide; Cyanate; D-Cysteine; L-Cysteine; Cytidine; Deoxyadenosine; Glycine betaine; Glycerol; (R)-Glycerate; Glycerol 2-phosphate; Glycerol 3-phosphate; Glycolate; GMP; Guanosine; Oxidized glutathione; Reduced glutathione; DAMP; Decanoate (n-C10:0); DCMP; Deoxycytidine; Dodecanoate (n-C12:0); DGMP; Deoxyguanosine; GTP; Guanine; Dihydroxyacetone; DIMP C10H12N4O7P; Deoxyinosine; Dimethyl sulfide; Dimethyl sulfoxide; Dopamine; Hydrogen; Hydrogen peroxide; Hydrogen sulfide; Doxorubicin; DTMP; Hepta-acylated core oligosaccharide lipid A (E. coli); DUMP; Deoxyuridine; Hepta-acylated KDO(2)-lipid (A); Hexadecanoate (n-C16:0); Hexadecenoate (n-C16:1); (enterobacterial common antigen)x4 core oligosaccharide lipid A; Phosphoethanolamine KDO(2)-lipid (A); Enterochelin; Ethanolamine; Ethanesulfonate; Mercury charged 2; L-Histidine; L-Homoserine; Hexanoate (n-C6:0); Hypoxanthine; Ethanol; D-Fructose 6-phosphate; (R)-Propane-1,2-diol; Formaldehyde; L-Idonate; (S)-Propane-1,2-diol; L-Isoleucine; IMP; Fe(III)dicitrate; Ferric 2,3-dihydroxybenzoylserine; Fe(III)hydroxamate; Indole.
Boundary reactions, extracellular space, leaves the system: Myo-Inositol; 1,4-alpha-D-glucan; Inosine; Isethionic acid; Fe(III)hydoxamate, unloaded; Ferrichrome; Ferrichrome minus Fe(III); Fe-enterobactin; KDO(2)-lipid IV(A); 1,5-Diaminopentane; D-Lactate; 2',3'-Cyclic AMP; L-Lactate; D-Malate; L-Malate; Maltose; Maltohexaose; Lactose; L-Leucine; KDO(2)-lipid (A); Cold adapted KDO(2)-lipid (A); Lipoate; Maltopentaose; 2',3'-Cyclic CMP; Maltotriose; Maltotetraose; L-Lysine; L-Lyxose; D-Mannose; D-Mannose 6-phosphate; 2',3'-Cyclic GMP; 2(alpha-D-Mannosyl)-D-glycerate; Melibiose; Taurine; 2',3'-Cyclic UMP; Thiocyanate; Methanol; D-Methionine; L-Methionine; 2,3-diaminopropionate; L-methionine-R-sulfoxide; Thiamin; L-Threonine; L-Methionine Sulfoxide; Meso-2,6-Diaminoheptanedioate; L-Threonine O-3-phosphate; Thymine; Minocycline; Thymidine; 2-Dehydro-3-deoxy-D-gluconate; Trimethylamine; Trimethylamine N-oxide; Trehalose; L-Tryptophan; Thiosulfate; Myo-Inositol hexakisphosphate; S-Methyl-L-methionine; D-Mannitol; Methanesulfonate; Nitrous oxide; Tetradecanoate (n-C14:0); Tetradecenoate (n-C14:1); Tetracycline; Nicotinate; Tyramine; 3,4-Dihydroxyphenylacetaldehyde; L-Tyrosine; Phosphotyrosine; NMN; Nitric oxide; Nitrite; Nitrate; UDP-N-acetyl-D-glucosamine; UDP-N-acetyl-D-galactosamine; UDPglucose; Novobiocin; (O16 antigen)x4 core oligosaccharide lipid A; UDPgalactose; 3 AMP; UDP-D-glucuronate; UMP; Uracil; Urea; Uridine; L-Valine; Xanthine; Superoxide anion; Octadecanoate (n-C18:0); Octadecenoate (n-C18:1); Octanoate (n-C8:0); Ornithine; Xanthosine 5'-phosphate; Xanthosine; D-Xylose; L-Xylulose; Orotate; 3 CMP; Phenylacetaldehyde; Phenethylamine; L-Phenylalanine; Protoheme; Guanosine 3 phosphate; (R)-Pantothenate; 3-hydroxycinnamic acid; Propionate (n-C3:0); Propanal; Phenylpropanoate; Phosphonate; L-Proline; L-Prolinylglycine; Psicoselysine; O-Phospho-L-serine; Putrescine; Pyridoxamine; Pyridoxal; 3-Hydroxypropanoate; Pyridoxine; Pyruvate; Quinate; Alpha-D-Ribose 5-phosphate; Rifampin; 3-(3-hydroxy-phenyl)propionate; D-Ribose; L-Rhamnose; D-Sorbitol; D-Serine; L-Serine; Shikimate; 3 UMP; Sulfur dioxide; Sulfite; Spermidine; Succinate; Sucrose; 4-Aminobutanoate; Sulfoacetate; D-tartrate; L-tartrate; 4-Hydroxyphenylacetaldehyde; 5-Dehydro-D-gluconate; 5-Methylthio-D-ribose; L-alanine-D-glutamate; L-alanine-D-glutamate-meso-2,6-diaminoheptanedioate; L-alanine-D-glutamate-meso-2,6-diaminoheptanedioate-D-alanine; L-alanine-L-glutamate; Acetate; Acetoacetate; Acetaldehyde; N-Acetyl-D-galactosamine; Diacetyl C4H6O2.
Boundary reactions, extracellular space, leaves the system: 4-Hydroxyphenylacetate; 4-Aminobenzoate; Cis-Aconitate; Formamide; Membrane LPS mixture; Salmochelin-SX; 2-Aminoethylphosphonate; Isocitrate; Ferrioxamine-B; Tricarballylate; Trithionate; 4-Hydroxy-L-threonine; Ferrioxamine-E-fe; O-antigen-x20-core-oligosaccharide-lipid-A; Ferrioxamine-E; Phosphoenolpyruvate; 2-3-dihydroxybenzoylserine trimer; Tetrathionate; Salmochelin-S4; Residual-atoms-of-reaction-DMBZIDSYN; Salmochelin-S2; D-Tagatose; Oxaloacetate; Salmochelin-S2-Fe-III; N Ribosylnicotinamide; Aminoimidazole-riboside; 1-deoxy-D-xylulose; 3-Phospho-D-glycerate; L Cystine; 2-3-dihydroxybenzoylserine trimer-Fe-III; Deoxyribose; Ferrioxamine-B-fe; Salmochelin-S4-Fe-III; D-Glycerate 2-phosphate; Cellobiose; Undecaprenyl diphosphate galactose-rhamnose-mannose-abequose; R R 2 3 Butanediol C4H10O2; 1,3-Propanediol; Ribitol; Benzoate; Ferrioxamine-G-fe; D-Arabitol; Undecaprenyl diphosphate galactose-rhamnose-mannose-abequose-acetyl; L-gulonate; Ferrioxamine-G; Iron; KO-KDO-LIPID A; 3 Hydroxyphenylacetic acid; 4 Hydroxyphenylacetic acid; 3 Nitrotyramine; 6 Aminopenicillanic acid; Penicillin G; Phenylacetic acid; Salicin; D Galactosamine; Raffinose; O6 antigen x4 core oligosaccharide lipid A; D Arabinose.
Boundary reactions, extracellular space, both ways: Calcium; Cob(I)alamin; Chloride; D-Glucose; CO2; Co2+; Copper; H+; H2O; Fe2+; Iron (Fe3+); Potassium; Magnesium; Manganese; Molybdate; Sodium; Tungstate; Ammonium; Nickel; O2; Zinc; Phosphate; Selenate; Selenite; Sulfate.
Boundary reactions, extracellular space, closed by default: Chitobiose.